Schematic signaling pathway of EGCG on PMA-induced MUC5B expression
Effect of Epigallocatechin-3-Gallate on PMA-Induced MUC5B Expression in Human Airway Epithelial Cells. Eun Jung Song, et al. Clin Exp Otorhinolaryngol. 2013 Dec;6(4):237-242. PMC3863673, F5

The schematic signaling pathway of EGCG on PMA-induced MUC5B expression. EGCG can down-regulate PMA-induced MUC5B expression, which is associated with p38 MAPK dependent MMP-9 signaling pathway. PMA, phorbol 12-myristate 13-acetate; EGCG, epigallocatechin-3-gallate; MAPK, mitogen-activated protein kinase; MMP-9, matrix metalloproteinase-9.

Possible Homo sapiens genes, matched automatically to the figure's text: MAPK14, MMP9, MAPK12, MUC5B, MAPK1, MAPK11, MAPK9, MAPK10, MAPK3, MAPK13, MAPK8
